interferon gamma receptor 1
KEGG ortholog K05132
Symbol: IFNGR1, CD119

[Pathways]
  Cytokine-cytokine receptor interaction (map04060)
  HIF-1 signaling pathway (map04066)
  Necroptosis (map04217)
  Osteoclast differentiation (map04380)
  JAK-STAT signaling pathway (map04630)
  Natural killer cell mediated cytotoxicity (map04650)
  Th1 and Th2 cell differentiation (map04658)
  Th17 cell differentiation (map04659)
  Leishmaniasis (map05140)
  Chagas disease (map05142)
  Toxoplasmosis (map05145)
  Tuberculosis (map05152)
  Influenza A (map05164)
  Kaposi sarcoma-associated herpesvirus infection (map05167)
  Herpes simplex virus 1 infection (map05168)
  Pathways in cancer (map05200)
  PD-L1 expression and PD-1 checkpoint pathway in cancer (map05235)
  Inflammatory bowel disease (map05321)

[Diseases]
  IFN-gamma/IL-12 axis (H00089)
  Tuberculosis (H00342)
  Hepatitis B (H00412)

[Functional classification]
  KEGG Orthology (KO) > Brite Hierarchies > Protein families: signaling and cellular processes > Cytokine receptors
  KEGG Orthology (KO) > Brite Hierarchies > Protein families: signaling and cellular processes > CD molecules
  Cytokine receptors > Interleukin receptor families > IFN receptor family
  CD molecules > Proteins

[Genes in model organisms]
  Homo sapiens (human): IFNGR1
  Mus musculus (house mouse): Ifngr1
  Rattus norvegicus (rat): Ifngr1
  Danio rerio (zebrafish): ifngr1, ifngr1l

[Cross-references]
  GO: 0004906

[References]
  Aguet M et al. Molecular cloning and expression of the human interferon-gamma receptor. Cell 55:273-80 (1988) PMID:2971451
  Donnelly RP et al. The expanded family of class II cytokines that share the IL-10 receptor-2 (IL-10R2) chain. J Leukoc Biol 76:314-21 (2004) doi:10.1189/jlb.0204117
